Pathway: dimethylallyl diphosphate biosynthesis
Organism: Bacillus cereus (strain Q1)

Class: Isoprenoid biosynthesis

Sub-pathway: dimethylallyl diphosphate from (2E)-4-hydroxy-3-methylbutenyl diphosphate
Step 1 of 1: 4-hydroxy-3-methylbut-2-enyl diphosphate reductase, gene ispH (BCQ_4075), UniProt B9IY56, EC 1.17.7.4
  isopentenyl diphosphate + 2 oxidized [2Fe-2S]-[ferredoxin] + H2O = (2E)-4-hydroxy-3-methylbut-2-enyl diphosphate + 2 reduced [2Fe-2S]-[ferredoxin] + 2 H(+) [RHEA:24488]
  dimethylallyl diphosphate + 2 oxidized [2Fe-2S]-[ferredoxin] + H2O = (2E)-4-hydroxy-3-methylbut-2-enyl diphosphate + 2 reduced [2Fe-2S]-[ferredoxin] + 2 H(+) [RHEA:24825]
  Cofactors: [4Fe-4S] cluster
  Evidence for the pathway: by sequence model
